Organism: Escherichia coli K-12 MG1655
General function: transcription, DNA-templated

Gene Ontology
Function: DNA binding; negative regulation of transcription, DNA-templated; protein-DNA complex; sequence-specific DNA binding transcription factor activity; transcription, DNA-templated

Protein: Uncharacterized HTH-type transcriptional regulator YjhI (yjhI, b4299, UniProt P39360)